A KEGG ortholog group

[Pathways]
* SNARE interactions in vesicular transport (map04130)
* Autophagy - yeast (map04138)
* Autophagy - animal (map04140)

[Functional classification]
* KEGG Orthology (KO) > Brite Hierarchies > Protein families: genetic information processing > Membrane trafficking
* Membrane trafficking > SNARE > VAMP, Ykt6, Sec22 (R) > this ortholog

This ortholog is synaptobrevin homolog YKT6.
KEGG ortholog K08516
Symbol: YKT6

[Genes in model organisms]
* Homo sapiens (human): YKT6
* Mus musculus (house mouse): Ykt6
* Drosophila melanogaster (fruit fly): Ykt6
* Caenorhabditis elegans (nematode): ykt-6
* Saccharomyces cerevisiae (budding yeast): YKT6
* Arabidopsis thaliana (thale cress): YKT61, ATYKT62
* Rattus norvegicus (rat): Ykt6
* Danio rerio (zebrafish): ykt6
* Schizosaccharomyces pombe (fission yeast): ykt6
* Oryza sativa japonica (Japanese rice): 4324461, 4325070

[References]
* McNew JA et al. Ykt6p, a prenylated SNARE essential for endoplasmic reticulum-Golgi transport. J Biol Chem 272:17776-83 (1997) PMID:9211930
